iSF_1195: Translation
Organism: Shigella flexneri 2a str. 301
1 reaction and 1 gene.

1. Pseudouridylate synthase (PSUDS)
   2 H+ + Alpha-D-Ribose 5-phosphate + Uracil => H2O + Pseudouridine 5 phosphate C9H11N2O9P  (cytosol)
   Genes: rluD
   MetaNetX MNXR103310